Glycan: (Glc)1 (ManNAc)1
KEGG glycan G09300

## Properties
- Mass: 383.4
- Composition: (Glc)1 (ManNAc)1

## Cross-references
- CCSD
- GlyTouCan: G81828EN
- JCGGDB: JCGG-STR014623
